# PML (PML nuclear body scaffold)

Organism: Homo sapiens
Source: CollecTRI
Content: signed transcription factor to target gene interactions collected from curated and text-mined resources

Activated targets (13):
- BAX (BCL2 associated X, apoptosis regulator): TRRUST; PMID 16007146
- CASP3 (caspase 3): TRRUST; PMID 16253165
- CCNT1 (cyclin T1): TRRUST (sign from the factor's usual mode); PMID 12727882
- CDKN1A (cyclin dependent kinase inhibitor 1A): TRRUST; PMID 10356361, 16007146
- EP300 (EP300 lysine acetyltransferase): TRRUST; PMID 18809579
- FLT3 (fms related receptor tyrosine kinase 3): TRRUST; PMID 17124055
- GRIP1 (glutamate receptor interacting protein 1): TRRUST; PMID 23542129
- HCK (HCK proto-oncogene, Src family tyrosine kinase): TRRUST (sign from the factor's usual mode); PMID 21993313
- HIPK2 (homeodomain interacting protein kinase 2): TRRUST; PMID 18809579
- IFNB1 (interferon beta 1): TRRUST; PMID 11042692
- PML (PML nuclear body scaffold): TRRUST; PMID 15529177
- TNFSF10 (TNF superfamily member 10): TRRUST; PMID 15459016
- TP53 (tumor protein p53): TRRUST (sign from the factor's usual mode); PMID 12837275

Repressed targets (6):
- EGFR (epidermal growth factor receptor): TRRUST; PMID 12673202, 9819401
- UBA7 (ubiquitin like modifier activating enzyme 7): TRRUST; PMID 11891284
- NR4A1 (nuclear receptor subfamily 4 group A member 1): TRRUST; PMID 12032831
- EAF2 (ELL associated factor 2): TRRUST; PMID 18089734
- CCND1 (cyclin D1): TRRUST; PMID 15529177
- TNFAIP3 (TNF alpha induced protein 3): TRRUST; PMID 12080044
